Relations of Homo sapiens TRIO in Comparative Toxicogenomics Database, through Pathway Commons
This database curates links between chemicals and genes. Its gene-to-gene pairs are inferred by rule, often only because both genes are linked to the same chemical, so the cited papers may not show a direct effect.

TRIO has its expression controlled by INS [PMID 28628672]; NOG [PMID 27188386]; TGFB1 [PMID 30165855].
TRIO has its state changed by AQP7 [PMID 11972053, 32406909]; AQP9 [PMID 11972053, 19341753, 32406909]; AS3MT [PMID 28537708, 32406909]; CTSL [PMID 23968587, 32406909]; GSTO1 [PMID 16930657, 32406909]; PNP [PMID 12928150, 19248796, 32406909]; SLCO1B1 [PMID 16479312, 32406909].
TRIO is affected by (-)-demecolcine [PMID 23649840]; 1,2-dichloroethane [PMID 37028497]; 17beta-estradiol [PMID 17622325, 21795739, 22574217, 30165855, 31614463, 32145629]; 17beta-hydroxy-5alpha-androstan-3-one [PMID 29581250]; 2,3,7,8-tetrachlorodibenzodioxine [PMID 21296121]; 2-methylcholine [PMID 21179406]; 3-isobutyl-1-methyl-7H-xanthine [PMID 28628672]; 4,4'-sulfonyldiphenol [PMID 31601247]; Aflatoxin B2 alpha [PMID 30157460]; Atropine [PMID 17390078]; CGP 52608 [PMID 28238834]; FR900359 [PMID 37730182]; N(alpha)-methyl-L-tryptophan [PMID 31054353]; Vincristine [PMID 23649840]; acrolein [PMID 32699268, 32845096]; aflatoxin B1 [PMID 30157460]; all-trans-retinoic acid [PMID 15498508, 23724009]; alpha-pinene [PMID 32699268]; aristolochic acid A [PMID 33212167]; arsenite(3-) [PMID 32406909]; benzo[a]pyrene [PMID 19770486, 20064835, 20106945, 21632981, 22316170, 26001963 and 2 more]; benzo[a]pyrene diol epoxide I [PMID 19150397, 20018196]; benzo[e]pyrene [PMID 30157460]; bisphenol A [PMID 28628672, 31601247]; bortezomib [PMID 20977926].
TRIO is affected by cadmium dichloride [PMID 26472689]; caffeine [PMID 35688186]; cisplatin [PMID 27392435]; copper(II) sulfate [PMID 19549813]; coumarin [PMID 35688186]; cyclosporin A [PMID 20106945]; dexamethasone [PMID 28628672]; dicrotophos [PMID 28302478]; dimethylarsinous acid [PMID 23487506]; dorsomorphin [PMID 27188386]; hydrogen peroxide [PMID 18951874]; indometacin [PMID 28628672]; ivermectin [PMID 32959892]; lead(0) [PMID 19921347]; methapyrilene [PMID 30157460]; methylmercury chloride [PMID 23179753, 27188386, 28001369]; nickel dichloride [PMID 17312168]; ozone [PMID 32699268, 32845096]; paracetamol [PMID 29067470]; parathion [PMID 17390078, 17622325]; phenylmercury acetate [PMID 26272509, 27188386]; potassium dichromate [PMID 23718831]; ribonucleotide; tamibarotene [PMID 15498508]; tert-butyl hydroperoxide [PMID 15336504].
TRIO is affected by trichostatin A [PMID 24935251, 26272509]; valproic acid [PMID 29154799]; volatile organic compound [PMID 32699268].
TRIO is in a complex with G3BP1; RORA.